TIPIN (TIMELESS interacting protein)
Signalling relations curated in SPIKE. Organism: Homo sapiens.

- Member of: RECQ4-MCM (complex); TIMELESS-TIPIN (complex)
- Upstream: TIMELESS activates (+) TIPIN by physical interaction [Kondratov 2007, PMID 17644383]
- Upstream: ATM regulates (effect not stated) TIPIN by phosphorylation [Matsuoka 2007, PMID 17525332]
- Downstream: TIPIN activates (+) the regulation of ATR-ATRIP by RPA1 by dephosphorylation, acting on RPA1 [Kondratov 2007, PMID 17644383]
- Downstream: TIPIN activates (+) MCM by dephosphorylation, acting on MCM4 [Kondratov 2007, PMID 17644383]
- Downstream: TIPIN activates (+) TIMELESS by physical interaction [Kondratov 2007, PMID 17644383]